# 2 2,3,6-Trihydroxypyridine + 2 Oxygen <=> Blue pigment + 2 Hydrogen peroxide
KEGG reaction R07948

Equation
2 2,3,6-Trihydroxypyridine + 2 Oxygen <=> Blue pigment + 2 Hydrogen peroxide

Compounds
- Oxygen (C00007, O2)
- Hydrogen peroxide (C00027, H2O2)
- 2,3,6-Trihydroxypyridine (C03458, C5H5NO3)
- Blue pigment (C16152, C10H6N2O6)

Substrate-product pairs
- 2,3,6-Trihydroxypyridine / Blue pigment (RC01928)
- Oxygen / Hydrogen peroxide (RC02755)

Pathways
- Nicotinate and nicotinamide metabolism (map00760)
- Microbial metabolism in diverse environments (map01120)

Comment
- O2 spontaneously
- non-enzymatic
